Biosynthesis of Yossoside I, Yossoside II, Yossoside III, Yossoside IV and 1 more in Spinacia oleracea

Organism: Spinacia oleracea (NCBI taxon 3562)
Biosynthetic class: terpene
Locus: KQ150485.1, positions 6311-44201. Evidence linking the locus to the compound: Knock-out studies; Heterologous expression
Annotation: completeness unknown, quality questionable.

Compounds
- Yossoside I: C42H64O16, 824.9600 Da; SMILES OC([C@H]1O[C@@H](O[C@H]2[C@](C(O)=O)(C)C(CC[C@]3(C)C4CC=C5[C@@]3(C)CC[C@]6(C(O[C@H]7[C@H](O)[C@@H](O)[C@@H](O)[C@@H](C)O7)=O)C5CC(C)(C)CC6)[C@]4(C)C[C@@H]2O)[C@H](O)[C@@H](O)[C@@H]1O)=O; structure evidence: NMR [doi:10.1038/s41589-020-0541-x]
- Yossoside II: C48H74O20, 970.4800 Da; SMILES OC([C@H]1O[C@@H](O[C@H]2[C@](C(O)=O)(C)C(CC[C@]3(C)C4CC=C5[C@@]3(C)CC[C@]6(C(O[C@H]7[C@H](O[C@H]8[C@H](O)[C@H](O)[C@@H](O)[C@H](C)O8)[C@@H](O)[C@@H](O)[C@@H](C)O7)=O)C5CC(C)(C)CC6)[C@]4(C)C[C@@H]2O)[C@H](O)[C@@H](O)[C@@H]1O)=O; structure evidence: NMR [doi:10.1038/s41589-020-0541-x]
- Yossoside III: C55H86O24, 1131.2700 Da; SMILES OC([C@H]1O[C@@H](O[C@H]2[C@](C(O)=O)(C)C(CC[C@]3(C)C4CC=C5[C@@]3(C)CC[C@]6(C(O[C@H]7[C@H](O[C@H]8[C@H](O)[C@H](O)[C@@H](O[C@H]9C[C@H](CO)[C@@H](O)[C@H](O)[C@H]9O)[C@H](C)O8)[C@@H](O)[C@@H](O)[C@@H](C)O7)=O)C5CC(C)(C)CC6)[C@]4(C)C[C@@H]2O)[C@H](O)[C@@H](O)[C@@H]1O)=O; structure evidence: NMR [doi:10.1038/s41589-020-0541-x]
- Yossoside IV: C60H94O28, 1263.3800 Da; SMILES OC([C@H]1O[C@@H](O[C@H]2[C@](C(O)=O)(C)C(CC[C@]3(C)C4CC=C5[C@@]3(C)CC[C@]6(C(O[C@H]7[C@H](O[C@H]8[C@H](O)[C@H](O)[C@@H](O[C@H]9C[C@H](CO)[C@@H](O)[C@H](O)[C@H]9O)[C@H](C)O8)[C@@H](O)[C@@H](O)[C@@H](C)O7)=O)C5CC(C)(C)CC6)[C@]4(C)C[C@@H]2O)[C@H](O)[C@@H](O[C@H]%10[C@H](O)[C@@H](O)[C@H](O)CO%10)[C@@H]1O)=O; structure evidence: NMR [doi:10.1038/s41589-020-0541-x]
- Yossoside V: C62H96O29, 1305.4200 Da; SMILES OC([C@H]1O[C@@H](O[C@H]2[C@](C(O)=O)(C)C(CC[C@]3(C)C4CC=C5[C@@]3(C)CC[C@]6(C(O[C@H]7[C@H](O[C@H]8[C@H](O)[C@H](O)[C@@H](O[C@H]9C[C@H](CO)[C@@H](O)[C@H](O)[C@H]9O)[C@H](C)O8)[C@@H](O)[C@@H](OC(C)=O)[C@@H](C)O7)=O)C5CC(C)(C)CC6)[C@]4(C)C[C@@H]2O)[C@H](O)[C@@H](O[C@H]%10[C@H](O)[C@@H](O)[C@H](O)CO%10)[C@@H]1O)=O; structure evidence: NMR [doi:10.1038/s41589-020-0541-x]

Genes, in cluster order
- SOVF_107620 (KNA14396.1; 763 aa, - strand): hypothetical protein
- SOVF_107630 (KNA14397.1; 676 aa, - strand): hypothetical protein. predicted role: regulatory; domains Pkinase
- SOVF_107640 (KNA14398.1; 400 aa, - strand): hypothetical protein
- SOVF_107650 (KNA14399.1; 496 aa, - strand): hypothetical protein. predicted role: transport
- SOVF_107660 (KNA14400.1; 445 aa, - strand): hypothetical protein. predicted role: biosynthetic, additional; domains p450

References: PMID 32424305, doi:10.1038/s41589-020-0541-x